Curated chemical-gene interactions, Comparative Toxicogenomics Database (part 6 of 10)
Organism: Rattus norvegicus

- the compound inhibits the reaction [Carbon Tetrachloride results in decreased expression of MOCS2 mRNA] (PMID 31150632)
- the compound inhibits the reaction [Carbon Tetrachloride results in increased expression of MOCS3 mRNA] (PMID 31150632)
- the compound inhibits the reaction [Carbon Tetrachloride results in increased expression of MORF4L2 mRNA] (PMID 31150632)
- the compound inhibits the reaction [Carbon Tetrachloride results in decreased expression of MORN1 mRNA] (PMID 31150632)
- the compound inhibits the reaction [Carbon Tetrachloride results in decreased expression of MOSPD3 mRNA] (PMID 31150632)
- the compound inhibits the reaction [Carbon Tetrachloride results in decreased expression of MOV10 mRNA] (PMID 31150632)
- the compound inhibits the reaction [Carbon Tetrachloride results in decreased expression of MPC1 mRNA] (PMID 31150632)
- the compound inhibits the reaction [Carbon Tetrachloride results in decreased expression of MPC2 mRNA] (PMID 31150632)
- the compound inhibits the reaction [Carbon Tetrachloride results in decreased expression of MPDZ mRNA] (PMID 31150632)
- the compound inhibits the reaction [Carbon Tetrachloride results in decreased expression of MPEG1 mRNA] (PMID 31150632)
- the compound inhibits the reaction [Carbon Tetrachloride results in decreased expression of MPST mRNA] (PMID 31150632)
- the compound inhibits the reaction [Carbon Tetrachloride results in decreased expression of MPV17L mRNA] (PMID 31150632)
- the compound inhibits the reaction [Carbon Tetrachloride results in decreased expression of MRPL11 mRNA] (PMID 31150632)
- the compound inhibits the reaction [Carbon Tetrachloride results in decreased expression of MRPL14 mRNA] (PMID 31150632)
- the compound inhibits the reaction [Carbon Tetrachloride results in decreased expression of MRPL2 mRNA] (PMID 31150632)
- the compound inhibits the reaction [Carbon Tetrachloride results in increased expression of MRPL47 mRNA] (PMID 31150632)
- the compound inhibits the reaction [Carbon Tetrachloride results in increased expression of MRPS10 mRNA] (PMID 31150632)
- the compound inhibits the reaction [Carbon Tetrachloride results in increased expression of MRPS2 mRNA] (PMID 31150632)
- the compound inhibits the reaction [Carbon Tetrachloride results in decreased expression of MRPS21 mRNA] (PMID 31150632)
- the compound inhibits the reaction [Carbon Tetrachloride results in decreased expression of MRPS24 mRNA] (PMID 31150632)
- the compound inhibits the reaction [Carbon Tetrachloride results in increased expression of MRTO4 mRNA] (PMID 31150632)
- the compound inhibits the reaction [Carbon Tetrachloride results in increased expression of MSANTD3 mRNA] (PMID 31150632)
- the compound inhibits the reaction [Carbon Tetrachloride results in increased expression of MSC mRNA] (PMID 31150632)
- the compound inhibits the reaction [Carbon Tetrachloride results in decreased expression of MSH3 mRNA] (PMID 31150632)
- the compound inhibits the reaction [Carbon Tetrachloride results in increased expression of MST1R mRNA] (PMID 31150632)
- the compound inhibits the reaction [Carbon Tetrachloride results in decreased expression of MTARC1 mRNA] (PMID 31150632)
- the compound inhibits the reaction [Carbon Tetrachloride results in decreased expression of MTARC2 mRNA] (PMID 31150632)
- the compound inhibits the reaction [Carbon Tetrachloride results in decreased expression of MTCH2 mRNA] (PMID 31150632)
- the compound inhibits the reaction [Carbon Tetrachloride results in decreased expression of MTERF2 mRNA] (PMID 31150632)
- the compound inhibits the reaction [Carbon Tetrachloride results in increased expression of MTHFD2 mRNA] (PMID 31150632)
- the compound inhibits the reaction [Carbon Tetrachloride results in decreased expression of MTHFS mRNA] (PMID 31150632)
- the compound inhibits the reaction [Carbon Tetrachloride results in decreased expression of MTMR7 mRNA] (PMID 31150632)
- the compound inhibits the reaction [Carbon Tetrachloride results in increased expression of MTPAP mRNA] (PMID 31150632)
- the compound inhibits the reaction [Carbon Tetrachloride results in decreased expression of MTSS1 mRNA] (PMID 31150632)
- the compound inhibits the reaction [Carbon Tetrachloride results in decreased expression of MTURN mRNA] (PMID 31150632)
- the compound inhibits the reaction [Carbon Tetrachloride results in decreased expression of MUG1 mRNA] (PMID 31150632)
- the compound inhibits the reaction [Carbon Tetrachloride results in decreased expression of MUG2 mRNA] (PMID 31150632)
- the compound inhibits the reaction [Carbon Tetrachloride results in increased expression of MVB12B mRNA] (PMID 31150632)
- the compound inhibits the reaction [Carbon Tetrachloride results in decreased expression of MX2 mRNA] (PMID 31150632)
- the compound inhibits the reaction [Carbon Tetrachloride results in decreased expression of MXD4 mRNA] (PMID 31150632)
- the compound inhibits the reaction [Carbon Tetrachloride results in increased expression of MYBBP1A mRNA] (PMID 31150632)
- the compound inhibits the reaction [Carbon Tetrachloride results in increased expression of MYC mRNA] (PMID 31150632)
- the compound inhibits the reaction [Carbon Tetrachloride results in increased expression of MYH1 mRNA] (PMID 31150632)
- the compound inhibits the reaction [Carbon Tetrachloride results in increased expression of MYH4 mRNA] (PMID 31150632)
- the compound inhibits the reaction [Carbon Tetrachloride results in increased expression of MYH7 mRNA] (PMID 31150632)
- the compound inhibits the reaction [Carbon Tetrachloride results in increased expression of MYH9 mRNA] (PMID 31150632)
- the compound inhibits the reaction [Carbon Tetrachloride results in increased expression of MYL12A mRNA] (PMID 31150632)
- the compound inhibits the reaction [Carbon Tetrachloride results in decreased expression of MYLK mRNA] (PMID 31150632)
- the compound inhibits the reaction [Carbon Tetrachloride results in increased expression of MYO10 mRNA] (PMID 31150632)
- the compound inhibits the reaction [Carbon Tetrachloride results in decreased expression of MYO7A mRNA] (PMID 31150632)
- the compound inhibits the reaction [Carbon Tetrachloride results in increased expression of MYRIP mRNA] (PMID 31150632)
- the compound inhibits the reaction [Carbon Tetrachloride results in increased expression of MZT1 mRNA] (PMID 31150632)
- the compound inhibits the reaction [Carbon Tetrachloride results in decreased expression of N4BP2 mRNA] (PMID 31150632)
- the compound inhibits the reaction [Carbon Tetrachloride results in increased expression of NAA25 mRNA] (PMID 31150632)
- the compound inhibits the reaction [Carbon Tetrachloride results in increased expression of NAA50 mRNA] (PMID 31150632)
- the compound inhibits the reaction [Carbon Tetrachloride results in decreased expression of NAA60 mRNA] (PMID 31150632)
- the compound inhibits the reaction [Carbon Tetrachloride results in decreased expression of NAALADL2 mRNA] (PMID 31150632)
- the compound inhibits the reaction [Carbon Tetrachloride results in decreased expression of NADK2 mRNA] (PMID 31150632)
- the compound inhibits the reaction [Carbon Tetrachloride results in increased expression of NAF1 mRNA] (PMID 31150632)
- the compound inhibits the reaction [Carbon Tetrachloride results in decreased expression of NAGA mRNA] (PMID 31150632)
- the compound inhibits the reaction [Carbon Tetrachloride results in decreased expression of NAGPA mRNA] (PMID 31150632)
- the compound inhibits the reaction [Carbon Tetrachloride results in decreased expression of NAGS mRNA] (PMID 31150632)
- the compound inhibits the reaction [Carbon Tetrachloride results in increased expression of NAP1L1 mRNA] (PMID 31150632)
- the compound inhibits the reaction [Carbon Tetrachloride results in decreased expression of NAPRT mRNA] (PMID 31150632)
- the compound inhibits the reaction [Carbon Tetrachloride results in decreased expression of NARF mRNA] (PMID 31150632)
- the compound inhibits the reaction [Carbon Tetrachloride results in increased expression of NARS1 mRNA] (PMID 31150632)
- the compound inhibits the reaction [Carbon Tetrachloride results in decreased expression of NAT8 mRNA] (PMID 31150632)
- the compound inhibits the reaction [Carbon Tetrachloride results in decreased expression of NAV3 mRNA] (PMID 31150632)
- the compound inhibits the reaction [Carbon Tetrachloride results in increased expression of NCDN mRNA] (PMID 31150632)
- the compound inhibits the reaction [Carbon Tetrachloride results in increased expression of NCK2 mRNA] (PMID 31150632)
- the compound inhibits the reaction [Carbon Tetrachloride results in increased expression of NCL-PS1 mRNA] (PMID 31150632)
- the compound inhibits the reaction [Carbon Tetrachloride results in decreased expression of NCOA2 mRNA] (PMID 31150632)
- the compound inhibits the reaction [Carbon Tetrachloride results in decreased expression of ND4 mRNA] (PMID 31150632)
- the compound inhibits the reaction [Carbon Tetrachloride results in decreased expression of ND4L mRNA] (PMID 31150632)
- the compound inhibits the reaction [Carbon Tetrachloride results in increased expression of NDRG1 mRNA] (PMID 31150632)
- the compound inhibits the reaction [Carbon Tetrachloride results in decreased expression of NDRG2 mRNA] (PMID 31150632)
- the compound inhibits the reaction [Carbon Tetrachloride results in decreased expression of NDST2 mRNA] (PMID 31150632)
- the compound inhibits the reaction [Carbon Tetrachloride results in decreased expression of NDUFA2 mRNA] (PMID 31150632)
- the compound inhibits the reaction [Carbon Tetrachloride results in decreased expression of NDUFA8 mRNA] (PMID 31150632)
- the compound inhibits the reaction [Carbon Tetrachloride results in decreased expression of NDUFA9 mRNA] (PMID 31150632)
- the compound inhibits the reaction [Carbon Tetrachloride results in increased expression of NDUFAF4 mRNA] (PMID 31150632)
- the compound inhibits the reaction [Carbon Tetrachloride results in decreased expression of NDUFB1 mRNA] (PMID 31150632)
- the compound inhibits the reaction [Carbon Tetrachloride results in decreased expression of NDUFB4 mRNA] (PMID 31150632)
- the compound inhibits the reaction [Carbon Tetrachloride results in decreased expression of NDUFC1 mRNA] (PMID 31150632)
- the compound inhibits the reaction [Carbon Tetrachloride results in decreased expression of NDUFS1 mRNA] (PMID 31150632)
- the compound inhibits the reaction [Carbon Tetrachloride results in decreased expression of NDUFS5 mRNA] (PMID 31150632)
- the compound inhibits the reaction [Carbon Tetrachloride results in decreased expression of NDUFS7 mRNA] (PMID 31150632)
- the compound inhibits the reaction [Carbon Tetrachloride results in decreased expression of NDUFV3-PS1 mRNA] (PMID 31150632)
- the compound inhibits the reaction [Carbon Tetrachloride results in decreased expression of NEDD9 mRNA] (PMID 31150632)
- the compound inhibits the reaction [Carbon Tetrachloride results in decreased expression of NEIL1 mRNA] (PMID 31150632)
- the compound inhibits the reaction [Carbon Tetrachloride results in increased expression of NEK6 mRNA] (PMID 31150632)
- the compound inhibits the reaction [Carbon Tetrachloride results in decreased expression of NELFCD mRNA] (PMID 31150632)
- the compound inhibits the reaction [Carbon Tetrachloride results in decreased expression of NEU2 mRNA] (PMID 31150632)
- the compound inhibits the reaction [Carbon Tetrachloride results in decreased expression of NEURL2 mRNA] (PMID 31150632)
- the compound inhibits the reaction [Carbon Tetrachloride results in increased expression of NEURL3 mRNA] (PMID 31150632)
- the compound inhibits the reaction [Carbon Tetrachloride results in decreased expression of NFATC4 mRNA] (PMID 31150632)
- the compound inhibits the reaction [Carbon Tetrachloride results in decreased expression of NFIA mRNA] (PMID 31150632)
- the compound inhibits the reaction [Carbon Tetrachloride results in decreased expression of NFIB mRNA] (PMID 31150632)
- the compound inhibits the reaction [Carbon Tetrachloride results in increased expression of NFKB2 mRNA] (PMID 31150632)
- the compound inhibits the reaction [Carbon Tetrachloride results in increased expression of NFXL1 mRNA] (PMID 31150632)
- the compound inhibits the reaction [Carbon Tetrachloride results in increased expression of NGDN mRNA] (PMID 31150632)
- the compound inhibits the reaction [Carbon Tetrachloride results in decreased expression of NGEF mRNA] (PMID 31150632)
- the compound inhibits the reaction [Carbon Tetrachloride results in decreased expression of NGFR mRNA] (PMID 31150632)
- the compound inhibits the reaction [Carbon Tetrachloride results in increased expression of NHSL3 mRNA] (PMID 31150632)
- the compound inhibits the reaction [Carbon Tetrachloride results in increased expression of NIBAN1 mRNA] (PMID 31150632)
- the compound inhibits the reaction [Carbon Tetrachloride results in decreased expression of NICN1 mRNA] (PMID 31150632)
- the compound inhibits the reaction [Carbon Tetrachloride results in increased expression of NIFK mRNA] (PMID 31150632)
- the compound inhibits the reaction [Carbon Tetrachloride results in increased expression of NIP7 mRNA] (PMID 31150632)
- the compound inhibits the reaction [Carbon Tetrachloride results in decreased expression of NIPSNAP1 mRNA] (PMID 31150632)
- the compound inhibits the reaction [Carbon Tetrachloride results in decreased expression of NIPSNAP3B mRNA] (PMID 31150632)
- the compound inhibits the reaction [Carbon Tetrachloride results in decreased expression of NIT2 mRNA] (PMID 31150632)
- the compound inhibits the reaction [Carbon Tetrachloride results in increased expression of NKAIN1 mRNA] (PMID 31150632)
- the compound inhibits the reaction [Carbon Tetrachloride results in decreased expression of NKG7 mRNA] (PMID 31150632)
- the compound inhibits the reaction [Carbon Tetrachloride results in increased expression of NLE1 mRNA] (PMID 31150632)
- the compound inhibits the reaction [Carbon Tetrachloride results in decreased expression of NLRP12 mRNA] (PMID 31150632)
- the compound inhibits the reaction [Carbon Tetrachloride results in decreased expression of NLRX1 mRNA] (PMID 31150632)
- the compound inhibits the reaction [Carbon Tetrachloride results in increased expression of NMD3 mRNA] (PMID 31150632)
- the compound inhibits the reaction [Carbon Tetrachloride results in decreased expression of NME3 mRNA] (PMID 31150632)
- the compound inhibits the reaction [Carbon Tetrachloride results in decreased expression of NMRAL1 mRNA] (PMID 31150632)
- the compound inhibits the reaction [Carbon Tetrachloride results in increased expression of NMT2 mRNA] (PMID 31150632)
- the compound inhibits the reaction [Carbon Tetrachloride results in decreased expression of NNT mRNA] (PMID 31150632)
- the compound inhibits the reaction [Carbon Tetrachloride results in increased expression of NOA1 mRNA] (PMID 31150632)
- the compound inhibits the reaction [Carbon Tetrachloride results in increased expression of NOB1 mRNA] (PMID 31150632)
- the compound inhibits the reaction [Carbon Tetrachloride results in increased expression of NOC2L mRNA] (PMID 31150632)
- the compound inhibits the reaction [Carbon Tetrachloride results in increased expression of NOC3L mRNA] (PMID 31150632)
- the compound inhibits the reaction [Carbon Tetrachloride results in increased expression of NOC4L mRNA] (PMID 31150632)
- the compound inhibits the reaction [Carbon Tetrachloride results in increased expression of NOL10 mRNA] (PMID 31150632)
- the compound inhibits the reaction [Carbon Tetrachloride results in increased expression of NOL11 mRNA] (PMID 31150632)
- the compound inhibits the reaction [Carbon Tetrachloride results in increased expression of NOL3 mRNA] (PMID 31150632)
- the compound inhibits the reaction [Carbon Tetrachloride results in increased expression of NOL6 mRNA] (PMID 31150632)
- the compound inhibits the reaction [Carbon Tetrachloride results in increased expression of NOL8 mRNA] (PMID 31150632)
- the compound inhibits the reaction [Carbon Tetrachloride results in increased expression of NOL9 mRNA] (PMID 31150632)
- the compound inhibits the reaction [Carbon Tetrachloride results in increased expression of NOLC1 mRNA] (PMID 31150632)
- the compound inhibits the reaction [Carbon Tetrachloride results in increased expression of NOP14 mRNA] (PMID 31150632)
- the compound inhibits the reaction [Carbon Tetrachloride results in increased expression of NOP16 mRNA] (PMID 31150632)
- the compound inhibits the reaction [Carbon Tetrachloride results in increased expression of NOP2 mRNA] (PMID 31150632)
- the compound inhibits the reaction [Carbon Tetrachloride results in increased expression of NOP56 mRNA] (PMID 31150632)
- the compound inhibits the reaction [Carbon Tetrachloride results in increased expression of NOP58 mRNA] (PMID 31150632)
- the compound inhibits the reaction [Carbon Tetrachloride results in increased expression of NOP9 mRNA] (PMID 31150632)
- the compound inhibits the reaction [Carbon Tetrachloride results in increased expression of NOPCHAP1 mRNA] (PMID 31150632)
- the compound inhibits the reaction [Carbon Tetrachloride results in decreased expression of NOTUM mRNA] (PMID 31150632)
- the compound inhibits the reaction [Carbon Tetrachloride results in increased expression of NPLOC4 mRNA] (PMID 31150632)
- the compound inhibits the reaction [Carbon Tetrachloride results in increased expression of NPM3 mRNA] (PMID 31150632)
- the compound inhibits the reaction [Carbon Tetrachloride results in increased expression of NPTX2 mRNA] (PMID 31150632)
- the compound inhibits the reaction [Carbon Tetrachloride results in decreased expression of NQO2 mRNA] (PMID 31150632)
- the compound inhibits the reaction [Carbon Tetrachloride results in decreased expression of NR0B2 mRNA] (PMID 31150632)
- the compound inhibits the reaction [Carbon Tetrachloride results in decreased expression of NR1H3 mRNA] (PMID 31150632)
- the compound inhibits the reaction [Carbon Tetrachloride results in decreased expression of NR1I2 mRNA] (PMID 31150632)
- the compound inhibits the reaction [Carbon Tetrachloride results in increased expression of NR2C2AP mRNA] (PMID 31150632)
- the compound inhibits the reaction [Carbon Tetrachloride results in decreased expression of NR2F2 mRNA] (PMID 31150632)
- the compound inhibits the reaction [Carbon Tetrachloride results in decreased expression of NR3C2 mRNA] (PMID 31150632)
- the compound inhibits the reaction [Carbon Tetrachloride results in decreased expression of NREP mRNA] (PMID 31150632)
- the compound inhibits the reaction [Carbon Tetrachloride results in increased expression of NRF1 mRNA] (PMID 31150632)
- the compound inhibits the reaction [Carbon Tetrachloride results in increased expression of NRG1 mRNA] (PMID 31150632)
- the compound inhibits the reaction [Carbon Tetrachloride results in increased expression of NRIP3 mRNA] (PMID 31150632)
- the compound inhibits the reaction [Carbon Tetrachloride results in decreased expression of NSDHL mRNA] (PMID 31150632)
- the compound inhibits the reaction [Carbon Tetrachloride results in increased expression of NSFL1C mRNA] (PMID 31150632)
- the compound inhibits the reaction [Carbon Tetrachloride results in increased expression of NSUN2 mRNA] (PMID 31150632)
- the compound inhibits the reaction [Carbon Tetrachloride results in increased expression of NT5DC3 mRNA] (PMID 31150632)
- the compound inhibits the reaction [Carbon Tetrachloride results in decreased expression of NT5E mRNA] (PMID 31150632)
- the compound inhibits the reaction [Carbon Tetrachloride results in increased expression of NTMT1 mRNA] (PMID 31150632)
- the compound inhibits the reaction [Carbon Tetrachloride results in decreased expression of NTNG1 mRNA] (PMID 31150632)
- the compound inhibits the reaction [Carbon Tetrachloride results in decreased expression of NTPCR mRNA] (PMID 31150632)
- the compound inhibits the reaction [Carbon Tetrachloride results in decreased expression of NUBPL mRNA] (PMID 31150632)
- the compound inhibits the reaction [Carbon Tetrachloride results in increased expression of NUDCD1 mRNA] (PMID 31150632)
- the compound inhibits the reaction [Carbon Tetrachloride results in decreased expression of NUDT12 mRNA] (PMID 31150632)
- the compound inhibits the reaction [Carbon Tetrachloride results in decreased expression of NUDT13 mRNA] (PMID 31150632)
- the compound inhibits the reaction [Carbon Tetrachloride results in decreased expression of NUDT14 mRNA] (PMID 31150632)
- the compound inhibits the reaction [Carbon Tetrachloride results in decreased expression of NUDT16 mRNA] (PMID 31150632)
- the compound inhibits the reaction [Carbon Tetrachloride results in decreased expression of NUDT16L1 mRNA] (PMID 31150632)
- the compound inhibits the reaction [Carbon Tetrachloride results in decreased expression of NUDT22 mRNA] (PMID 31150632)
- the compound inhibits the reaction [Carbon Tetrachloride results in decreased expression of NUDT6 mRNA] (PMID 31150632)
- the compound inhibits the reaction [Carbon Tetrachloride results in increased expression of NUDT9 mRNA] (PMID 31150632)
- the compound inhibits the reaction [Carbon Tetrachloride results in increased expression of NUFIP1 mRNA] (PMID 31150632)
- the compound inhibits the reaction [Carbon Tetrachloride results in increased expression of NUP153 mRNA] (PMID 31150632)
- the compound inhibits the reaction [Carbon Tetrachloride results in increased expression of NUP43 mRNA] (PMID 31150632)
- the compound inhibits the reaction [Carbon Tetrachloride results in increased expression of NUP54 mRNA] (PMID 31150632)
- the compound inhibits the reaction [Carbon Tetrachloride results in increased expression of NUP93 mRNA] (PMID 31150632)
- the compound inhibits the reaction [Carbon Tetrachloride results in increased expression of NVL mRNA] (PMID 31150632)
- the compound inhibits the reaction [Carbon Tetrachloride results in decreased expression of OAF mRNA] (PMID 31150632)
- the compound inhibits the reaction [Carbon Tetrachloride results in decreased expression of OARD1 mRNA] (PMID 31150632)
- the compound inhibits the reaction [Carbon Tetrachloride results in decreased expression of OAS1I mRNA] (PMID 31150632)
- the compound inhibits the reaction [Carbon Tetrachloride results in decreased expression of OAS2 mRNA] (PMID 31150632)
- the compound inhibits the reaction [Carbon Tetrachloride results in decreased expression of OAT mRNA] (PMID 31150632)
- the compound inhibits the reaction [Carbon Tetrachloride results in decreased expression of OAZ1-PS mRNA] (PMID 31150632)
- the compound inhibits the reaction [Carbon Tetrachloride results in decreased expression of OAZ2 mRNA] (PMID 31150632)
- the compound inhibits the reaction [Carbon Tetrachloride results in decreased expression of OGT mRNA] (PMID 31150632)
- the compound inhibits the reaction [Carbon Tetrachloride results in increased expression of OLR1 mRNA] (PMID 31150632)
- the compound inhibits the reaction [Carbon Tetrachloride results in decreased expression of OLR35 mRNA] (PMID 31150632)
- the compound inhibits the reaction [Carbon Tetrachloride results in decreased expression of OMA1 mRNA] (PMID 31150632)
- the compound inhibits the reaction [Carbon Tetrachloride results in decreased expression of ONECUT2 mRNA] (PMID 31150632)
- the compound inhibits the reaction [Carbon Tetrachloride results in decreased expression of OSBPL7 mRNA] (PMID 31150632)
- the compound inhibits the reaction [Carbon Tetrachloride results in increased expression of OSER1 mRNA] (PMID 31150632)
- the compound inhibits the reaction [Carbon Tetrachloride results in decreased expression of OSGEPL1 mRNA] (PMID 31150632)
- the compound inhibits the reaction [Carbon Tetrachloride results in decreased expression of OTC mRNA] (PMID 31150632)
- the compound inhibits the reaction [Carbon Tetrachloride results in increased expression of OTUD1 mRNA] (PMID 31150632)
- the compound inhibits the reaction [Carbon Tetrachloride results in increased expression of OTUD6B mRNA] (PMID 31150632)
- the compound inhibits the reaction [Carbon Tetrachloride results in decreased expression of OXSM mRNA] (PMID 31150632)
- the compound inhibits the reaction [Carbon Tetrachloride results in decreased expression of P2RX7 mRNA] (PMID 31150632)
- the compound inhibits the reaction [Carbon Tetrachloride results in decreased expression of P2RY1 mRNA] (PMID 31150632)
- the compound inhibits the reaction [Carbon Tetrachloride results in decreased expression of P2RY6 mRNA] (PMID 31150632)
- the compound inhibits the reaction [Carbon Tetrachloride results in increased expression of PA2G4 mRNA] (PMID 31150632)
- the compound inhibits the reaction [Carbon Tetrachloride results in increased expression of PABPC4 mRNA] (PMID 31150632)
- the compound inhibits the reaction [Carbon Tetrachloride results in increased expression of PAFAH1B2 mRNA] (PMID 31150632)
- the compound inhibits the reaction [Carbon Tetrachloride results in increased expression of PAK1 mRNA] (PMID 31150632)
- the compound inhibits the reaction [Carbon Tetrachloride results in increased expression of PAK1IP1 mRNA] (PMID 31150632)
- the compound inhibits the reaction [Carbon Tetrachloride results in increased expression of PAKAP mRNA] (PMID 31150632)
- the compound inhibits the reaction [Carbon Tetrachloride results in decreased expression of PANK1 mRNA] (PMID 31150632)
- the compound inhibits the reaction [Carbon Tetrachloride results in decreased expression of PAQR7 mRNA] (PMID 31150632)
- the compound inhibits the reaction [Carbon Tetrachloride results in decreased expression of PAQR9 mRNA] (PMID 31150632)
- the compound inhibits the reaction [Carbon Tetrachloride results in decreased expression of PARD3B mRNA] (PMID 31150632)
- the compound inhibits the reaction [Carbon Tetrachloride results in increased expression of PARP16 mRNA] (PMID 31150632)
- the compound inhibits the reaction [Carbon Tetrachloride results in increased expression of PARP6 mRNA] (PMID 31150632)
- the compound inhibits the reaction [Carbon Tetrachloride results in increased expression of PBDC1 mRNA] (PMID 31150632)
- the compound inhibits the reaction [Carbon Tetrachloride results in decreased expression of PBLD1 mRNA] (PMID 31150632)
- the compound inhibits the reaction [Carbon Tetrachloride results in decreased expression of PBLD2 mRNA] (PMID 31150632)
- the compound inhibits the reaction [Carbon Tetrachloride results in decreased expression of PBX1 mRNA] (PMID 31150632)
- the compound inhibits the reaction [Carbon Tetrachloride results in decreased expression of PBX2 mRNA] (PMID 31150632)
- the compound inhibits the reaction [Carbon Tetrachloride results in decreased expression of PC mRNA] (PMID 31150632)
- the compound inhibits the reaction [Carbon Tetrachloride results in decreased expression of PCBD1 mRNA] (PMID 31150632)
- the compound inhibits the reaction [Carbon Tetrachloride results in decreased expression of PCBD2 mRNA] (PMID 31150632)
- the compound inhibits the reaction [Carbon Tetrachloride results in increased expression of PCBP3 mRNA] (PMID 31150632)
- the compound inhibits the reaction [Carbon Tetrachloride results in decreased expression of PCBP4 mRNA] (PMID 31150632)
- the compound inhibits the reaction [Carbon Tetrachloride results in increased expression of PCGF5 mRNA] (PMID 31150632)
- the compound inhibits the reaction [Carbon Tetrachloride results in decreased expression of PCK1 mRNA] (PMID 31150632)
- the compound inhibits the reaction [Carbon Tetrachloride results in decreased expression of PCLO mRNA] (PMID 31150632)
- the compound inhibits the reaction [Carbon Tetrachloride results in increased expression of PCMT1 mRNA] (PMID 31150632)
- the compound inhibits the reaction [Carbon Tetrachloride results in decreased expression of PCMTD1 mRNA] (PMID 31150632)

Compound: schizandrin B (MeSH C015499)
